Organism: Homo sapiens

## Subunits
Cyclin-C (CCNC, UniProt P24863). Component of the Mediator complex, a coactivator involved in regulated gene transcription of nearly all RNA polymerase II-dependent genes. Mediator functions as a bridge to convey information from gene-specific regulatory proteins to the basal RNA polymerase II transcription machinery. Mediator is recruited to promoters by direct interactions with regulatory proteins and serves as a scaffold for the assembly of a functional preinitiation complex with RNA polymerase II and the general transcription factors. Binds to and activates cyclin-dependent kinase CDK8 that phosphorylates the CTD (C-terminal domain) of the large subunit of RNA polymerase II (RNAp II), which may inhibit the formation of a transcription initiation complex.
Cell division protein kinase 8 (CDK8, UniProt P49336), EC 2.7.11.22; 2.7.11.23. Component of the Mediator complex, a coactivator involved in regulated gene transcription of nearly all RNA polymerase II-dependent genes. Mediator functions as a bridge to convey information from gene-specific regulatory proteins to the basal RNA polymerase II transcription machinery. Mediator is recruited to promoters by direct interactions with regulatory proteins and serves as a scaffold for the assembly of a functional preinitiation complex with RNA polymerase II and the general transcription factors. Phosphorylates the CTD (C-terminal domain) of the large subunit of RNA polymerase II (RNAp II), which may inhibit the formation of a transcription initiation complex. Phosphorylates CCNH leading to down-regulation of the TFIIH complex and transcriptional repression. Recruited through interaction with MAML1 to hyperphosphorylate the intracellular domain of NOTCH, leading to its degradation
Mediator of RNA polymerase II transcription subunit 1 (MED1, UniProt Q15648). Component of the Mediator complex, a coactivator involved in the regulated transcription of nearly all RNA polymerase II-dependent genes. Mediator functions as a bridge to convey information from gene-specific regulatory proteins to the basal RNA polymerase II transcription machinery. Mediator is recruited to promoters by direct interactions with regulatory proteins and serves as a scaffold for the assembly of a functional preinitiation complex with RNA polymerase II and the general transcription factors.
Mediator of RNA polymerase II transcription subunit 6 (MED6, UniProt O75586). Component of the Mediator complex, a coactivator involved in the regulated transcription of nearly all RNA polymerase II-dependent genes. Mediator functions as a bridge to convey information from gene-specific regulatory proteins to the basal RNA polymerase II transcription machinery. Mediator is recruited to promoters by direct interactions with regulatory proteins and serves as a scaffold for the assembly of a functional preinitiation complex with RNA polymerase II and the general transcription factors.
Mediator of RNA polymerase II transcription subunit 7 (MED7, UniProt O43513). Component of the Mediator complex, a coactivator involved in the regulated transcription of nearly all RNA polymerase II-dependent genes. Mediator functions as a bridge to convey information from gene-specific regulatory proteins to the basal RNA polymerase II transcription machinery. Mediator is recruited to promoters by direct interactions with regulatory proteins and serves as a scaffold for the assembly of a functional preinitiation complex with RNA polymerase II and the general transcription factors.

Enzyme or complex: CCNC-CDK8-MED1-MED6-MED7 xcomplex